# PhIP to DNA adducts
KEGG network element N01371, Homo sapiens
Type: Env factor

Definition:
PhIP -- CYP1A2 >> SULT1A -> N-sulfonyloxy-PhIP == DNA

Steps:
(1) PhIP (2-Amino-1-methyl-6-phenylimidazo[4, 5-b]pyridine) is converted or moved to N-sulfonyloxy-PhIP (N-Sulfonyloxy-PhIP) by CYP1A2, then SULT1A (SULT1A1, SULT1A2, SULT1A3, SULT1A4).
(2) N-sulfonyloxy-PhIP forms a complex with DNA.

Perturbants:
C16038 (PhIP)  2-Amino-1-methyl-6-phenylimidazo[4,5-b]pyridine

Metabolites:
N-Sulfonyloxy-PhIP (C20288)
DNA (C00039)

Genes:
CYP1A2; cytochrome P450 family 1 subfamily A member 2 (GeneID 1544)
SULT1A1; sulfotransferase family 1A member 1 (GeneID 6817)
SULT1A2; sulfotransferase family 1A member 2 (GeneID 6799)
SULT1A3; sulfotransferase family 1A member 3 (GeneID 6818)
SULT1A4; sulfotransferase family 1A member 4 (GeneID 445329)

Network maps:
DNA adduct formation (cancer) (nt06250)

Pathways:
Chemical carcinogenesis - DNA adducts (hsa05204)

Diseases:
Breast cancer (H00031)
Colorectal cancer (H00020)

References:
Patterson AD et al. Xenobiotic metabolism: a view through the metabolometer. Chem Res Toxicol 23:851-60 (2010) doi:10.1021/tx100020p
Androutsopoulos VP et al. Cytochrome P450 CYP1A1: wider roles in cancer progression and prevention. BMC Cancer 9:187 (2009) doi:10.1186/1471-2407-9-187
Kaderlik KR et al. Metabolic activation pathway for the formation of DNA adducts of the carcinogen 2-amino-1-methyl-6-phenylimidazo[4,5-b]pyridine (PhIP) in rat extrahepatic tissues. Carcinogenesis 15:1703-9 (1994) PMID:8055652
Cheung C et al. Differential metabolism of 2-amino-1-methyl-6-phenylimidazo[4,5-b]pyridine (PhIP) in mice humanized for CYP1A1 and CYP1A2. Chem Res Toxicol 18:1471-8 (2005) doi:10.1021/tx050136g
